Target: PIGS
Organism: Homo sapiens
Identifier: Q96S52
Protein name: GPI-anchor transamidase component PIGS

Regulation collected from pathway and interaction resources:
Binding partners, no direction known: PIGT [HINT, IntAct; PMID 11483512, 12802054, 33961781, 35165458, 35551457, 37684232]

Intercellular roles and location: intracellular, transmembrane